Pathway figure: Cytotoxicity of crystals involves RIPK3-MLKL-mediated necroptosis
Paper: Cytotoxicity of crystals involves RIPK3-MLKL-mediated necroptosis. Shrikant R. Mulay, et al. Nat Commun. 2016;7:10274. PMC4738349, F10
Automatic matches of the figure's words to Homo sapiens gene names (unchecked): RIPK1, RIPK3, MLKL
Automatic matches of the figure's words to Mus musculus gene names (unchecked): Ripk1, Ripk3, Mlkl

Caption: During crystallophathies, crystals are formed and deposited inside the organ, for example, kidney stone disease or joint, for example, gouty arthritis. Upon crystallization, crystals are phagocytized by parenchymal cells where they activate the RIPK1, RIPK3 and MLKL pathway of necroptosis, a prototype form of regulated necrosis, by inducing a series of phosphorylation events. Cellular necroptosis lead to release of DAMPs, which activate immune cells surrounding the parenchymal cells. Activated immune cells release pro-inflammatory cytokines, for example, IL-1β, IL-6 and TNF-α and so on. Pro-inflammatory cytokines like TNF-α can also activate the RIPK1, RIPK3 and MLKL pathway of necroptosis via TNFR1. The auto-amplification loop between cell death and inflammation, called necroinflammation, leads to aggravation of tissue injury, and if remain uncontrolled then to organ failure. In the current settings, the loop of crystal-induced necroinflammation can be blocked by using a soluble TNFR1-hIgG1 fusion protein etanercept to inhibit TNF-α, TNFR inhibitor R-7050, RIPK1 inhibitor necrostatin-1 or MLKL inhibitor necrosulfonamide. RIPK, receptor-interacting protein kinase; MLKL, mixed lineage kinase domain like; DAMPs, danger associated molecular patterns; IL, interleukin; TNF, tumour-necrosis factor; TNFR, tumour-necrosis factor receptor.
